Pathway: L-methionine biosynthesis via salvage pathway
Organism: Pectobacterium atrosepticum (strain SCRI 1043 / ATCC BAA-672) (Erwinia carotovora subsp. atroseptica)

Class: Amino-acid biosynthesis

Sub-pathway: S-methyl-5-thio-alpha-D-ribose 1-phosphate from S-methyl-5'-thioadenosine (hydrolase route)
Step 1 of 2: 5'-methylthioadenosine/S-adenosylhomocysteine nucleosidase, gene mtnN (ECA3303), UniProt Q6D1Z4, EC 3.2.2.9
  S-adenosyl-L-homocysteine + H2O = S-(5-deoxy-D-ribos-5-yl)-L-homocysteine + adenine [RHEA:17805]
  S-methyl-5'-thioadenosine + H2O = 5-(methylsulfanyl)-D-ribose + adenine [RHEA:13617]
  5'-deoxyadenosine + H2O => 5-deoxy-D-ribose + adenine [RHEA:29859]
  Evidence for the pathway: by sequence model
Step 2 of 2: Methylthioribose kinase, gene mtnK (ECA3476), UniProt Q6D1H0, EC 2.7.1.100
  5-(methylsulfanyl)-D-ribose + ATP = 5-(methylsulfanyl)-alpha-D-ribose 1-phosphate + ADP + H(+) [RHEA:22312]
  Evidence for the pathway: by sequence model

Sub-pathway: L-methionine from S-methyl-5-thio-alpha-D-ribose 1-phosphate
Step 2 of 6: Methylthioribulose-1-phosphate dehydratase, gene mtnB (ECA3487), UniProt Q6D1G1, EC 4.2.1.109
  5-(methylsulfanyl)-D-ribulose 1-phosphate = 5-methylsulfanyl-2,3-dioxopentyl phosphate + H2O [RHEA:15549]
  Cofactors: Zn(2+)
  Function: Catalyzes the dehydration of methylthioribulose-1-phosphate (MTRu-1-P) into 2,3-diketo-5-methylthiopentyl-1-phosphate (DK-MTP-1-P).
  Evidence for the pathway: by sequence model
Step 3 of 6: Enolase-phosphatase E1, gene mtnC (ECA3486), UniProt Q6D1G2, EC 3.1.3.77
  5-methylsulfanyl-2,3-dioxopentyl phosphate + H2O = 1,2-dihydroxy-5-(methylsulfanyl)pent-1-en-3-one + phosphate [RHEA:21700]
  Cofactors: Mg(2+)
  Evidence for the pathway: by sequence model
Step 4 of 6: Enolase-phosphatase E1, gene mtnC (ECA3486), UniProt Q6D1G2, EC 3.1.3.77
  5-methylsulfanyl-2,3-dioxopentyl phosphate + H2O = 1,2-dihydroxy-5-(methylsulfanyl)pent-1-en-3-one + phosphate [RHEA:21700]
  Cofactors: Mg(2+)
  Evidence for the pathway: by sequence model
Step 5 of 6: Acireductone dioxygenase 1, gene mtnD1 (ECA2986), UniProt Q6D2V8, EC 1.13.11.54, 1.13.11.53
  1,2-dihydroxy-5-(methylsulfanyl)pent-1-en-3-one + O2 = 3-(methylsulfanyl)propanoate + CO + formate + 2 H(+) [RHEA:14161]
  1,2-dihydroxy-5-(methylsulfanyl)pent-1-en-3-one + O2 = 4-methylsulfanyl-2-oxobutanoate + formate + 2 H(+) [RHEA:24504]
  Cofactors: Fe(2+), Ni(2+)
  Evidence for the pathway: by sequence model
Step 5 of 6: Acireductone dioxygenase 2, gene mtnD2 (ECA3485), UniProt Q6D1G3, EC 1.13.11.54, 1.13.11.53
  1,2-dihydroxy-5-(methylsulfanyl)pent-1-en-3-one + O2 = 3-(methylsulfanyl)propanoate + CO + formate + 2 H(+) [RHEA:14161]
  1,2-dihydroxy-5-(methylsulfanyl)pent-1-en-3-one + O2 = 4-methylsulfanyl-2-oxobutanoate + formate + 2 H(+) [RHEA:24504]
  Cofactors: Fe(2+), Ni(2+)
  Evidence for the pathway: by sequence model
